Compound: Arylmercury
KEGG compound C01783

Properties:
  Formula: C6H5Hg
  Exact mass: 279.0098
  Mol weight: 277.6939

Comment:
  Generic compound in reaction hierarchy
  p-Mercuribenzoate
  p-Chloromercuribenzoate
  Phenylmercury acetate

Cross-references:
  PubChem: 4913
  ChEBI: 30787
  NIKKAJI: J695.648C
